hchA
Escherichia coli K-12 MG1655, RegulonDB 14.5

Location: 2035835-2036686, forward strand
Promoter sequences: the transcription start is the capital letter

Genes in order:
1. hchA (b1967): protein/nucleic acid deglycase 1

Transcription units:
- hchA, from promoter hchAp1 (sigma70), start -55 from hchA, sequence cgccgactaccgctttcgatatattgactcaattttccagcctggttaaaaatagcgaccAgctcagtcgcaaatatagtg; activated by ppGpp; repressed by H-NS. Weak evidence, PMID 16796689.
- hchA, from promoter hchAp2 (sigma38), start -205 from hchA, sequence tccacagcactaaatctctccccgccaccccgtacctctgataatggtctaaaatcattgAagccacttgcgacgacgttg; repressed by H-NS. Weak evidence, PMID 16796689.
